PPARG
Organism: Homo sapiens
Protein name: Peroxisome proliferator-activated receptor gamma

Ligands in cell-cell communication lists:
- 15-Deoxy-d-12,14-PGJ2: listed by MEBOCOST, MetaLinksDB; metabolite nuclear receptor; metabolite activation; metabolite binding; score 989; metabolite inhibition; PMID 20615454
- Dehydroepiandrosterone sulfate: listed by MEBOCOST, MetaLinksDB; metabolite nuclear receptor; metabolite activation
- Linoleic acid: listed by MEBOCOST, MetaLinksDB; metabolite nuclear receptor; metabolite activation
- (9E,11E)-Octadecadienoic acid: listed by MetaLinksDB; metabolite activation; score 964
- 10-Nitrolinoleic acid: listed by MetaLinksDB; metabolite binding; score 877
- 13-HODE: listed by MetaLinksDB; metabolite binding; score 996; metabolite inhibition; metabolite activation
- 17-Epiestriol: listed by MetaLinksDB; metabolite binding; score 393
- 17-Hydroxyprogesterone: listed by MetaLinksDB; metabolite binding; score 484
- 17a-Ethynylestradiol: listed by MetaLinksDB; metabolite binding; score 230
- 5b-Cholestane-3a,7a,12a,23R,25-pentol: listed by MetaLinksDB; metabolite binding; score 938; metabolite activation
- 5b-Dihydrotestosterone: listed by MetaLinksDB; metabolite binding; score 212
- 9-cis-Retinoic acid: listed by MetaLinksDB; metabolite binding; score 970; metabolite activation
- Acetaldehyde: listed by MetaLinksDB; metabolite inhibition; score 948
- Aldosterone: listed by MetaLinksDB; metabolite binding; score 504
- Androstanedione: listed by MetaLinksDB; metabolite binding; score 290
- Androstenedione: listed by MetaLinksDB; metabolite binding; score 284
- Androstenol: listed by MetaLinksDB; metabolite binding; score 537
- Arachidonic acid: listed by MetaLinksDB; metabolite binding; score 951
- Bexarotene: listed by MetaLinksDB; metabolite binding; score 976; metabolite activation
- Budesonide: listed by MetaLinksDB; metabolite binding; score 322
- Calcitriol: listed by MetaLinksDB; metabolite binding; score 912; metabolite activation
- Capsaicin: listed by MetaLinksDB; metabolite activation; score 733
- Chloride ion: listed by MetaLinksDB; metabolite binding; score 823
- Cholic acid: listed by MetaLinksDB; metabolite binding; score 480
- Crustecdysone: listed by MetaLinksDB; metabolite binding; score 334
- DHEAS (made or released through SULT1A1): listed by CellChatDB v2; DHEAS signalling; non-protein signaling
- DHEAS (made or released through SULT1E1): listed by CellChatDB v2; DHEAS signalling; non-protein signaling
- DHEAS (made or released through SULT2A1): listed by CellChatDB v2; DHEAS signalling; non-protein signaling
- DHEAsulfate (made or released through SULT1A1): listed by CellPhoneDB v5; Signaling by Dehydroepiandrosterone; ligand-receptor
- DHEAsulfate (made or released through SULT1E1): listed by CellPhoneDB v5; Signaling by Dehydroepiandrosterone; ligand-receptor
- DHEAsulfate (made or released through SULT2A1): listed by CellPhoneDB v5; Signaling by Dehydroepiandrosterone; ligand-receptor
- Danazol: listed by MetaLinksDB; metabolite binding; score 347
- Desoximetasone: listed by MetaLinksDB; metabolite binding; score 389
- Dexamethasone: listed by MetaLinksDB; metabolite binding; score 445
- Dihydrotestosterone: listed by MetaLinksDB; metabolite binding; score 542
- Docosahexaenoic acid: listed by MetaLinksDB; metabolite binding; score 800
- Eicosapentaenoic acid: listed by MetaLinksDB; metabolite binding; score 922; metabolite activation
- Epitestosterone: listed by MetaLinksDB; metabolite binding; score 291
- Estradiol: listed by MetaLinksDB; metabolite binding; score 567
- Ethynodiol Diacetate: listed by MetaLinksDB; metabolite binding; score 351
- Flunisolide: listed by MetaLinksDB; metabolite binding; score 294
- Fluocinonide: listed by MetaLinksDB; metabolite binding; score 437
- Fluorometholone: listed by MetaLinksDB; metabolite binding; score 249
- Flurandrenolide: listed by MetaLinksDB; metabolite binding; score 346
- Fluticasone propionate: listed by MetaLinksDB; metabolite binding; score 385
- Glutathione: listed by MetaLinksDB; metabolite binding; score 825
- Glycerol: listed by MetaLinksDB; metabolite binding; score 873
- Ibuprofen: listed by MetaLinksDB; metabolite binding; score 826; metabolite activation
- Indomethacin: listed by MetaLinksDB; metabolite binding; score 968; metabolite activation
- Isoursodeoxycholic acid: listed by MetaLinksDB; metabolite binding; score 393
- Linolenelaidic acid: listed by MetaLinksDB; metabolite activation; score 933
- Liothyronine: listed by MetaLinksDB; metabolite binding; score 335
- Lithocholic acid: listed by MetaLinksDB; metabolite binding; score 518
- Methyltestosterone: listed by MetaLinksDB; metabolite binding; score 352
- Mifepristone: listed by MetaLinksDB; metabolite binding; score 908
- Myristic acid: listed by MetaLinksDB; metabolite binding; score 823
- Nandrolone: listed by MetaLinksDB; metabolite binding; score 363
- Norethindrone: listed by MetaLinksDB; metabolite binding; score 446
- Oleic acid: listed by MetaLinksDB; metabolite binding; score 705
- PA(16:0/16:0): listed by MetaLinksDB; metabolite binding; score 484
- Pelargonic acid: listed by MetaLinksDB; metabolite binding; score 800
- Phytanic acid: listed by MEBOCOST; metabolite nuclear receptor; PMID 11923221
- Prednisolone: listed by MetaLinksDB; metabolite binding; score 306
- Progesterone: listed by MetaLinksDB; metabolite binding; score 556
- Prostaglandin J2: listed by MetaLinksDB; metabolite binding; score 983; metabolite activation
- Repaglinide: listed by MetaLinksDB; metabolite binding; score 828; metabolite activation
- SULT1A1 (Sulfotransferase 1A1): listed by OmniPath ligrecextra
- SULT1E1 (Sulfotransferase 1E1): listed by OmniPath ligrecextra
- SULT2A1 (Sulfotransferase 2A1): listed by OmniPath ligrecextra
- Serotonin: listed by MetaLinksDB; metabolite binding; score 938
- Sodium: listed by MetaLinksDB; metabolite binding; score 850; metabolite activation
- Spironolactone: listed by MetaLinksDB; metabolite binding; score 289
- Stanozolol: listed by MetaLinksDB; metabolite binding; score 301
- Sulfate: listed by MetaLinksDB; metabolite binding; score 828
- Testosterone: listed by MetaLinksDB; metabolite binding; score 573
- Testosterone Propionate: listed by MetaLinksDB; metabolite binding; score 376
- all-trans-Retinoic acid: listed by MetaLinksDB; metabolite binding; score 931
- alpha-Dimorphecolic acid: listed by MetaLinksDB; metabolite binding; score 979; metabolite inhibition
- alpha-Linolenic acid: listed by MetaLinksDB; metabolite activation; score 933
- alpha-Tocopherol: listed by MetaLinksDB; metabolite activation; score 954